fungal bioluminescence

Organisms with evidence: not recorded in this copy
Source: MetaCyc
The source copy stores no step order; order and directions below are inferred from shared metabolites.

Reactions in order:
1. hispidin + oxygen + NADPH + H+ => 3-hydroxyhispidin + H2O + NADP+ (EC 1.14.13.-; RXN-19085)
   no enzyme is linked to this step in the database
2. 3-hydroxyhispidin + oxygen => 4-[(E)-2-(3,4-dihydroxyphenyl)ethenyl]-1,7-dihydroxy-2,3,5-trioxabicyclo[2.2.2]oct-7-en-6-one (RXN-19087)
   enzyme: luciferase, gene not recorded
3. 4-[(E)-2-(3,4-dihydroxyphenyl)ethenyl]-1,7-dihydroxy-2,3,5-trioxabicyclo[2.2.2]oct-7-en-6-one => excited state fungal oxyluciferin + CO2 (RXN-19088; spontaneous)
4. excited state fungal oxyluciferin => ground state fungal oxyluciferin + hν (RXN-19127; spontaneous)
5. ground state fungal oxyluciferin + H2O => trans-caffeate + pyruvate + H+ (RXN-19086)
   no enzyme is linked to this step in the database

Identifier: PWY-7937
Pathway class: Bioluminescence
Expected taxonomic range: Agaricales
